C-C motif chemokine 6
KEGG ortholog K05510
Symbol: CCL6

Pathways:
- Cytokine-cytokine receptor interaction (map04060)
- Viral protein interaction with cytokine and cytokine receptor (map04061)
- Chemokine signaling pathway (map04062)

Functional classification:
- KEGG Orthology (KO) > Brite Hierarchies > Protein families: signaling and cellular processes > Cytokines and neuropeptides
- Cytokines and neuropeptides > Cytokines > Chemokines

Genes in model organisms:
- Mus musculus (house mouse): Ccl6
- Rattus norvegicus (rat): Ccl6

References:
- Orlofsky A et al. Novel expression pattern of a new member of the MIP-1 family of cytokine-like genes. Cell Regul 2:403-12 (1991) PMID:1832565
